Distinct and overlapping pathways in septic and sterile inflammation
The redox-sensitive protein HMGB1: intracellular and extracellular roles. Man Sup Kwak, et al. Exp Mol Med. 2026 Feb;58(2). PMC12992810, F1

Septic inflammation is initiated by pathogens such as viruses, bacteria or microbial toxins, leading to the release of PAMPs (LPS, LTA, and CpG). By contrast, sterile inflammation results from tissue or cellular damage caused by ischemia or AID, leading to the active secretion or necrotic release of self-derived DAMPs (HMGB1, HSPs, S100, Prx, and Trx). Both PAMPs and DAMPs activate pattern recognition receptors (PRRs) such as TLRs and RAGE, initiating innate immune responses. These signals act independently, synergistically or as molecular complexes to enhance immune activation. Subsequent adaptive immune responses contribute to pathogen clearance; however, if unresolved, they may lead to disease progression. While septic inflammation is primarily linked to infection-related pathologies, sterile inflammation also regulates intracellular signaling and contributes to tissue homeostasis. AID, autoimmune diseases
